Trimedoxime
Sus scrofa, Comparative Toxicogenomics Database, MeSH D014289

Trimedoxime results in decreased activity of protein:
- MAOA (PMID 21195145)
